Nuclear factor of activated T-cells, cytoplasmic 1 (gene NFATC1, UniProt O95644, HMDBP01862, locus 18q23); also called NF-ATc, NF-ATc1, NFAT transcription complex cytosolic component, NFATc, NFATc1

Organism: Homo sapiens
Location: Nucleus; Cytoplasm
General function: Involved in sequence-specific DNA binding transcription factor activity
Specific function: Plays a role in the inducible expression of cytokine genes in T-cells, especially in the induction of the IL-2 or IL-4 gene transcription. Also controls gene expression in embryonic cardiac cells. Could regulate not only the activation and proliferation but also the differentiation and programmed death of T-lymphocytes as well as lymphoid and non-lymphoid cells
Domains: TIG (PF01833), RHD (PF00554)

Associated metabolites
Calcium

Gene Ontology
Component: nucleus; intracellular membrane-bounded organelle; membrane-bounded organelle; organelle
Function: sequence-specific dna binding transcription factor activity
Process: regulation of transcription, dna-dependent; regulation of transcription; regulation of gene expression; regulation of macromolecule metabolic process; regulation of metabolic process; regulation of biological process; biological regulation

References
PMID 19413330, PMID 16959974, PMID 10089876, PMID 8202141, PMID 8702849, PMID 10072078, PMID 10358178, PMID 10652349, PMID 8990122, PMID 9506523